Category: cytokine
Organism: Homo sapiens
Source: ICELLNET, functional category of intercellular communication
Parent category: ligand

Members (135):
1. AMH, BMP10, BMP15, BMP2, BMP4, BMP5, BMP6, BMP7, BMP8A, BMP8B, CD1B, CD248, CD93, CLCF1, CRLF1, CSF1, CSF2, CSF3, CTF1, EBI3, EDA, EPO, FAM3C, FASLG, FLT3LG, GDF1, GDF10, GDF11, GDF15, GDF2, GDF3, GDF5, GDF6, GDF7, GDF9, GH1, GH2, GRN, ICAM5, IFNA10, IFNA13, IFNA14, IFNA16, IFNA17, IFNA2, IFNA21, IFNA4, IFNA5, IFNA6, IFNA7
2. IFNA8, IFNB1, IFNE, IFNG, IFNK, IFNL1, IFNL2, IFNL3, IFNW1, IGFBP7, IGFBPL1, IL10, IL11, IL12A, IL12B, IL13, IL15, IL16, IL17A, IL17B, IL17C, IL17F, IL18, IL19, IL1A, IL1B, IL1F10, IL1RN, IL2, IL20, IL21, IL22, IL23A, IL24, IL25, IL26, IL27, IL3, IL31, IL33, IL34, IL36A, IL36B, IL36G, IL36RN, IL37, IL4, IL5, IL6, IL7
3. IL9, INHBA, INHBB, KITLG, LEP, LIF, LTA, LTB, MIF, MSTN, NODAL, OSM, PDGFA, PDGFB, PDGFC, PDGFD, PI16, PRL, TGFB1, TGFB2, TGFB3, THPO, TNF, TNFSF10, TNFSF11, TNFSF12, TNFSF13, TNFSF13B, TNFSF14, TNFSF15, TNFSF8, TSLP, TXLNA, VWF, WFIKKN2